Signaling Pathway for Butanol Production in Clostridium beijerinckii NRRL B-598 (SBML model, repository sybila/biodivine-boolean-models)

Publication: PMID 30718562, PMID 29843608

Compartments: extracellular; cytosol

Species
- NADH [extracellular]: symbol S_15; fixed
- PTS [extracellular]: symbol S_31; fixed. PTS converts carbohydrates into phosphoesters; containing genes: ptsI, ptsH, hprK, manIIAB, manIIC (X276_23240, X276_02985), manIID (X276_23235, X276_02990), manIIB, manIIA
- spoIIE [extracellular]: symbol S_42; fixed
- phosphorylation [extracellular]: symbol S_44; fixed
- glucose [extracellular]: symbol S_51; fixed
- NAD(P)H [extracellular]: symbol S_53; fixed
- sigA [extracellular]: symbol S_56; fixed. σ factor; family sigma 70; GenBank locus tag in reference sequence NZ_CP011966.2: X276_22455
- EtfAB [cytosol]: symbol S_1; initial 0; levels 0-1. electron-transferring flavoprotein complex
- spoIIAA [cytosol]: symbol S_2; initial 0; levels 0-1. GenBank locus tag in reference sequence NZ_CP011966.2: X276_22660 spoIIAA is dephophorylated by SPOIIAB -> unfunction; spoIIE phosphorylates spoIIAA and spoIIAA inactivated spoIIAB
- pgi [cytosol]: symbol S_3; initial 0; levels 0-1; fixed. Gene encodes a member of the glucose phosphate isomerase protein family. X276_25070
- sigG [cytosol]: symbol S_4; initial 0; levels 0-1. GenBank locus tag in reference sequence NZ_CP011966.2: X276_20920
- ethanol [cytosol]: symbol S_5; initial 0; levels 0-1
- crotonoyl-CoA [cytosol]: symbol S_6; initial 0; levels 0-1
- lactic acid [cytosol]: symbol S_7; initial 0; levels 0-1
- butanol [cytosol]: symbol S_8; initial 0; levels 0-1
- sporulation [cytosol]: symbol S_9; initial 0; levels 0-1
- adc [cytosol]: symbol S_10; initial 0; levels 0-1. acetoacetate decarboxylase; part of the sol operon; KEGG: Cbei_3835
- ferredoxin [cytosol]: symbol S_11; initial 0; levels 0-1
- butanal [cytosol]: symbol S_12; initial 0; levels 0-1. Butyralaldehyde
- cell membrane [cytosol]: symbol S_13; initial 0; levels 0-1. It seemed that butanol could disrupt fluidity and function of the cell membrane. Destroyed cell membrane causes cell death
- hbd [cytosol]: symbol S_14; initial 0; levels 0-1. 3-hydroxybutyryl-CoA dehydrogenase; K00074; KEGG: Cbei_0325
- fba [cytosol]: symbol S_16; initial 0; levels 0-1; fixed. fructose bisphosphate aldolase; X276_17335 and X276_11155; KEGG: Cbei_1903
- thlA [cytosol]: symbol S_17; initial 0; levels 0-1. thiolase, acetyl-CoA acetyltransferase; K00626; KEGG: Cbei_0411
- sigE [cytosol]: symbol S_18; initial 0; levels 0-1. sporulation sigma factor SigE
- acetyl-CoA [cytosol]: symbol S_19; initial 0; levels 0-1
- ctfA [cytosol]: symbol S_20; initial 0; levels 0-1. CoA transferase subunit A; part of the sol operon; KEGG: Cbei_3833, Cbei_2654
- ptb [cytosol]: symbol S_21; initial 0; levels 0-1. phosphate butyryltransferase; GenBank locus tag in reference sequence NZ_CP011966.2: X276_25645; Cbei_4899
- lactate [cytosol]: symbol S_22; initial 0; levels 0-1. Lactate production occurs only when ferredoxin and hydrogenase level is reduced
- ald [cytosol]: symbol S_23; initial 0; levels 0-1. aldehyde dehydrogenase, butanol (solvent) producer; part of the sol operon. GenBank locus tag in reference sequence NZ_CP011966.2: X276_RS20360; KEGG: Cbei_3832; key enzyme in the formation of butyraldehyde from butyryl-CoA; corresponding to adhE1 in C. acetobutylicum
- ctfB [cytosol]: symbol S_24; initial 0; levels 0-1. scoB; CoA transferase subunit B; part of the sol operon; K01029; KEGG: Cbei_3834, Cbei_2653
- adhB [cytosol]: symbol S_25; initial 0; levels 0-1. alcohol dehydrogenase B; KEGG: Cbei_1722
- adhA [cytosol]: symbol S_26; initial 0; levels 0-1. alcohol dehydrogenase A; KEGG: Cbei_2181
- butyric acid [cytosol]: symbol S_27; initial 0; levels 0-1
- acetoacetate [cytosol]: symbol S_28; initial 0; levels 0-1
- bdhAB [cytosol]: symbol S_29; initial 0; levels 0-1. butanol dehydrogenase; K00100 Source: https://www.genome.jp/kegg-bin/show_pathway?org_name=cbe&mapno=00650&mapscale=1.0&show_description=hide
- butyryl-CoA [cytosol]: symbol S_30; initial 0; levels 0-1. butanoyl-CoA
- spoIIA+p [cytosol]: symbol S_32; initial 0; levels 0-1. phosphorylaion spoIIA by spoIIAB
- sigK [cytosol]: symbol S_33; initial 0; levels 0-1. GenBank locus tag in reference sequence NZ_CP011966.2: X276_20950
- acetaldehyde [cytosol]: symbol S_34; initial 0; levels 0-1
- Rnf [cytosol]: symbol S_35; initial 0; levels 0-1; fixed. complex of genes: X276_14415, 14410, 14405, 14400, 14395, 14390, 14385
- acetate [cytosol]: symbol S_36; initial 0; levels 0-1. https://biocyc.org/META/NEW-IMAGE?type=PATHWAY&object=PWY-6594
- pyruvate [cytosol]: symbol S_37; initial 0; levels 0-1. Pyruvate is the product of glucose. Solvents (ABE) inhibit glucose uptake (due to the restriction of CellCollective inhibition of pyruvate instead of glucose)
- spo0A [cytosol]: symbol S_38; initial 0; levels 0-1. sporulation stage 0 transcription factor. GenBank locus tag in reference sequence NZ_CP011966.2: X276_RS08400
- spoIIAB [cytosol]: symbol S_39; initial 0; levels 0-1. anti-sigma F factor; Cbei_0813; GenBank locus tag in reference sequence NZ_CP011966.2: X276_22655
- AbrB [cytosol]: symbol S_40; initial 0; levels 0-1. GenBank locus tag in reference sequence NZ_CP011966.2: X276_01205
- spo0A+p [cytosol]: symbol S_41; initial 0; levels 0-1. phosphorylated sporulation stage 0 transcription factor.
- pfk [cytosol]: symbol S_43; initial 0; levels 0-1; fixed. 6-phosphofructokinase; X276_01370
- ack [cytosol]: symbol S_45; initial 0; levels 0-1. acetate kinase; X276_20705; Cbei_1165
- pfo [cytosol]: symbol S_46; initial 0; levels 0-1; fixed. pyruvate:ferredoxin (flavodoxin) oxidoreductase; GenBank locus tag in reference sequence NZ_CP011966.2: X276_03990; KEGG: Cbei_4318 (99% identity)
- pta [cytosol]: symbol S_47; initial 0; levels 0-1. Phosphate acetyltransferase; X276_20710; Cbei_1164
- gap-pgk-tpi-pgm- X276_23705-eno [cytosol]: symbol S_48; initial 0; levels 0-1; fixed. Genes for the enzymes involved in the subsequent C-3 part of glycolysis
- acetyl-p [cytosol]: symbol S_49; initial 0; levels 0-1
- 3-hydroxybutyryl-CoA [cytosol]: symbol S_50; initial 0; levels 0-1
- spoIIAB+p [cytosol]: symbol S_52; initial 0; levels 0-1
- acetic acid [cytosol]: symbol S_54; initial 0; levels 0-1
- glucose + PTS [cytosol]: symbol S_55; initial 0; levels 0-1
- pyk [cytosol]: symbol S_57; initial 0; levels 0-1. pyruvate kinase; X276_01375
- crt [cytosol]: symbol S_58; initial 0; levels 0-1. enoyl-CoA hydratase; K01715; KEGG: Cbei_0322
- sigH [cytosol]: symbol S_59; initial 0; levels 0-1
- acetone [cytosol]: symbol S_60; initial 0; levels 0-1
- butyrate [cytosol]: symbol S_61; initial 0; levels 0-1. n-butanoate https://biocyc.org/META/NEW-IMAGE?type=PATHWAY&object=PWY-6594
- bcd [cytosol]: symbol S_62; initial 0; levels 0-1. butyryl-CoA dehydrogenase; K00248 ; KEGG: Cbei_0322
- acetoacetyl-CoA [cytosol]: symbol S_63; initial 0; levels 0-1
- butyryl-p [cytosol]: symbol S_64; initial 0; levels 0-1. Butyryl phosphate
- buk1 [cytosol]: symbol S_65; initial 0; levels 0-1. Butyrate (acid) producer. GenBank locus tag in reference sequence NZ_CP011966.2: X276_RS01200; KEGG: Cbei_0204, Cbei_4006, Cbei_4609
- sigF [cytosol]: symbol S_66; initial 0; levels 0-1. sporulation sigma factor SigF; GenBank locus tag in reference sequence NZ_CP011966.2: X276_22650

Logical rules
- EtfAB [cytosol]: level 1 if S_15 = 1; otherwise 0
   inputs: NADH [extracellular] (activates)
- spoIIAA [cytosol]: level 1 if S_41 = 1 and S_59 = 1 or S_42 = 1; otherwise 0
   inputs: sigH [cytosol] (activates), spoIIE [extracellular] (activates), spo0A+p [cytosol] (activates)
- sigG [cytosol]: level 1 if S_18 = 1; otherwise 0
   inputs: sigE [cytosol] (activates)
- ethanol [cytosol]: level 1 if S_26 = 1 and not (S_23 = 1 or S_9 = 1) or S_34 = 1 and not (S_23 = 1 or S_9 = 1) or S_25 = 1 and not (S_23 = 1 or S_9 = 1); otherwise 0
   inputs: sporulation [cytosol] (inhibits), ald [cytosol] (inhibits), adhB [cytosol] (activates), adhA [cytosol] (activates), acetaldehyde [cytosol] (activates)
- crotonoyl-CoA [cytosol]: level 1 if S_58 = 1 or S_50 = 1 or S_11 = 1; otherwise 0
   inputs: 3-hydroxybutyryl-CoA [cytosol] (activates), crt [cytosol] (activates), ferredoxin [cytosol] (activates)
- lactic acid [cytosol]: level 1 if S_22 = 1 and not (S_9 = 1); otherwise 0
   inputs: sporulation [cytosol] (inhibits), lactate [cytosol] (activates)
- butanol [cytosol]: level 1 if S_29 = 1 and not (S_9 = 1) or S_25 = 1 and not (S_9 = 1) or S_12 = 1 and not (S_9 = 1) or S_26 = 1 and not (S_9 = 1) or S_53 = 1 and not (S_9 = 1); otherwise 0
   inputs: sporulation [cytosol] (inhibits), adhB [cytosol] (activates), butanal [cytosol] (activates), NAD(P)H [extracellular] (activates), adhA [cytosol] (activates), bdhAB [cytosol] (activates)
- sporulation [cytosol]: level 1 if S_33 = 1 and not (S_13 = 1) and S_56 = 1 or S_41 = 1 and not (S_13 = 1) or S_59 = 1 and not (S_13 = 1) or S_4 = 1 and not (S_13 = 1) and S_56 = 1 or S_18 = 1 and S_56 = 1 and not (S_13 = 1); otherwise 0
   inputs: sigA [extracellular] (activates), sigG [cytosol] (activates), sigE [cytosol] (activates), sigK [cytosol] (activates), sigH [cytosol] (activates), cell membrane [cytosol] (inhibits), spo0A+p [cytosol] (activates)
- adc [cytosol]: level 1 if S_41 = 1; otherwise 0
   inputs: spo0A+p [cytosol] (activates)
- ferredoxin [cytosol]: level 1 if S_35 = 1; otherwise 0
   inputs: EtfAB [cytosol] (inhibits), Rnf [cytosol] (activates)
- butanal [cytosol]: level 1 if S_23 = 1 or S_30 = 1 or S_29 = 1; otherwise 0
   inputs: ald [cytosol] (activates), bdhAB [cytosol] (activates), butyryl-CoA [cytosol] (activates)
- cell membrane [cytosol]: level 1 if S_51 = 1 and not (S_60 = 1 or S_8 = 1 or S_5 = 1) or S_61 = 1 and not (S_60 = 1 or S_5 = 1); otherwise 0
   inputs: ethanol [cytosol] (inhibits), glucose [extracellular] (activates), butyrate [cytosol] (activates), acetone [cytosol] (inhibits), butanol [cytosol] (inhibits)
- hbd [cytosol]: level 1 if not (S_9 = 1 or S_41 = 1); otherwise 0
   inputs: sporulation [cytosol] (inhibits), spo0A+p [cytosol] (inhibits)
- thlA [cytosol]: level 1 if S_41 = 1; otherwise 0
   inputs: butyryl-CoA [cytosol] (inhibits), spo0A+p [cytosol] (activates)
- sigE [cytosol]: level 1 if S_66 = 1 or S_41 = 1; otherwise 0
   inputs: spo0A+p [cytosol] (activates), sigF [cytosol] (activates)
- acetyl-CoA [cytosol]: level 1 if S_36 = 1 and S_63 = 1 or S_17 = 1 or S_37 = 1 or S_46 = 1; otherwise 0
   inputs: pyruvate [cytosol] (activates), acetoacetyl-CoA [cytosol] (activates), acetate [cytosol] (activates), thlA [cytosol] (activates), pfo [cytosol] (activates)
- ctfA [cytosol]: level 1 if S_41 = 1; otherwise 0
   inputs: spo0A+p [cytosol] (activates)
- ptb [cytosol]: level 1 if not (S_41 = 1 or S_9 = 1); otherwise 0
   inputs: sporulation [cytosol] (inhibits), spo0A+p [cytosol] (inhibits)
- lactate [cytosol]: level 1 if S_37 = 1 and not (S_11 = 1); otherwise 0
   inputs: pyruvate [cytosol] (activates), ferredoxin [cytosol] (inhibits)
- ald [cytosol]: level 1 if S_41 = 1 or S_33 = 1; otherwise 0
   inputs: sigK [cytosol] (activates), spo0A+p [cytosol] (activates)
- ctfB [cytosol]: level 1 if S_41 = 1; otherwise 0
   inputs: spo0A+p [cytosol] (activates)
- adhB [cytosol]: level 1 if S_41 = 1; otherwise 0
   inputs: spo0A+p [cytosol] (activates)
- adhA [cytosol]: level 1 if S_41 = 1; otherwise 0
   inputs: spo0A+p [cytosol] (activates)
- butyric acid [cytosol]: level 1 if S_64 = 1 and S_61 = 1 and not (S_9 = 1); otherwise 0
   inputs: sporulation [cytosol] (inhibits), butyrate [cytosol] (activates), butyryl-p [cytosol] (activates)
- acetoacetate [cytosol]: level 1 if S_24 = 1 or S_63 = 1 or S_20 = 1; otherwise 0
   inputs: acetoacetyl-CoA [cytosol] (activates), ctfB [cytosol] (activates), ctfA [cytosol] (activates)
- bdhAB [cytosol]: level 1 if S_41 = 1; otherwise 0
   inputs: spo0A+p [cytosol] (activates)
- butyryl-CoA [cytosol]: level 1 if S_62 = 1 or S_6 = 1 or S_61 = 1 and S_63 = 1 or S_1 = 1 or S_23 = 1; otherwise 0
   inputs: bcd [cytosol] (activates), crotonoyl-CoA [cytosol] (activates), EtfAB [cytosol] (activates), ald [cytosol] (activates), acetoacetyl-CoA [cytosol] (activates), butyrate [cytosol] (activates)
- spoIIA+p [cytosol]: level 1 if S_39 = 1 and S_2 = 1; otherwise 0
   inputs: spoIIAA [cytosol] (activates), spoIIAB [cytosol] (activates)
- sigK [cytosol]: level 1 if S_4 = 1; otherwise 0
   inputs: sigG [cytosol] (activates)
- acetaldehyde [cytosol]: level 1 if S_19 = 1 or S_23 = 1; otherwise 0
   inputs: acetyl-CoA [cytosol] (activates), ald [cytosol] (activates)
- acetate [cytosol]: level 1 if S_47 = 1 and S_60 = 1 or S_55 = 1 and S_60 = 1 or S_45 = 1; otherwise 0
   inputs: pta [cytosol] (activates), glucose + PTS [cytosol] (activates), acetone [cytosol] (activates), ack [cytosol] (activates)
- pyruvate [cytosol]: level 1 if S_57 = 1 or S_55 = 1 or S_3 = 1 or S_16 = 1 or S_48 = 1; otherwise 0
   inputs: pyk [cytosol] (activates), fba [cytosol] (activates), gap-pgk-tpi-pgm- X276_23705-eno [cytosol] (activates), glucose + PTS [cytosol] (activates), pgi [cytosol] (activates)
- spo0A [cytosol]: level 1 if S_33 = 1 or S_41 = 1; otherwise 0
   inputs: sigK [cytosol] (activates), spo0A+p [cytosol] (activates)
- spoIIAB [cytosol]: level 1 if S_41 = 1 and S_59 = 1 and not (S_2 = 1 and S_42 = 1); otherwise 0
   inputs: spoIIE [extracellular] (activates), sigH [cytosol] (activates), spoIIAA [cytosol] (inhibits), spo0A+p [cytosol] (activates)
- AbrB [cytosol]: level 1 if not (S_41 = 1); otherwise 0
   inputs: spo0A+p [cytosol] (inhibits)
- spo0A+p [cytosol]: level 1 if S_38 = 1 and S_44 = 1 and not (S_9 = 1) or S_44 = 1 and S_38 = 1 and not (S_9 = 1) or S_56 = 1 and S_44 = 1 and S_38 = 1 and not (S_9 = 1); otherwise 0
   inputs: sporulation [cytosol] (inhibits), sigA [extracellular] (activates), phosphorylation [extracellular] (activates), spo0A [cytosol] (activates)
- ack [cytosol]: level 1 if not (S_41 = 1 or S_9 = 1); otherwise 0
   inputs: sporulation [cytosol] (inhibits), spo0A+p [cytosol] (inhibits)
- pta [cytosol]: level 1 if not (S_41 = 1 or S_9 = 1); otherwise 0
   inputs: sporulation [cytosol] (inhibits), spo0A+p [cytosol] (inhibits)
- acetyl-p [cytosol]: level 1 if S_19 = 1; otherwise 0
   inputs: acetyl-CoA [cytosol] (activates)
- 3-hydroxybutyryl-CoA [cytosol]: level 1 if S_58 = 1 or S_14 = 1 or S_63 = 1; otherwise 0
   inputs: hbd [cytosol] (activates), acetoacetyl-CoA [cytosol] (activates), crt [cytosol] (activates)
- spoIIAB+p [cytosol]: level 1 if S_39 = 1 and S_44 = 1 or S_44 = 1 and S_39 = 1; otherwise 0
   inputs: phosphorylation [extracellular] (activates), spoIIAB [cytosol] (activates)
- acetic acid [cytosol]: level 1 if S_49 = 1 and S_36 = 1 and not (S_9 = 1); otherwise 0
   inputs: sporulation [cytosol] (inhibits), acetate [cytosol] (activates), acetyl-p [cytosol] (activates)
- glucose + PTS [cytosol]: level 1 if S_31 = 1 and S_51 = 1 and S_13 = 1 and not (S_9 = 1 and not (S_13 = 1)) or S_51 = 1 and S_13 = 1 and S_31 = 1 and not (S_9 = 1 and not (S_13 = 1)); otherwise 0
   inputs: sporulation [cytosol] (inhibits), glucose [extracellular] (activates), cell membrane [cytosol] (dual effect), PTS [extracellular] (activates)
- pyk [cytosol]: level 1 if S_43 = 1; otherwise 0
   inputs: pfk [cytosol] (activates)
- crt [cytosol]: level 1 if not (S_41 = 1 or S_9 = 1); otherwise 0
   inputs: sporulation [cytosol] (inhibits), spo0A+p [cytosol] (inhibits)
- sigH [cytosol]: level 1 if S_56 = 1; otherwise 0
   inputs: sigA [extracellular] (activates), AbrB [cytosol] (inhibits)
- acetone [cytosol]: level 1 if S_10 = 1 and not (S_9 = 1) or S_28 = 1 and not (S_9 = 1); otherwise 0
   inputs: sporulation [cytosol] (inhibits), adc [cytosol] (activates), acetoacetate [cytosol] (activates)
- butyrate [cytosol]: level 1 if S_65 = 1 and not (S_61 = 1) or S_55 = 1 and not (S_61 = 1) or S_21 = 1 and not (S_61 = 1); otherwise 0
   inputs: buk1 [cytosol] (activates), butyrate [cytosol] (inhibits), glucose + PTS [cytosol] (activates), ptb [cytosol] (activates)
- bcd [cytosol]: level 1 if not (S_9 = 1 or S_41 = 1); otherwise 0
   inputs: sporulation [cytosol] (inhibits), spo0A+p [cytosol] (inhibits)
- acetoacetyl-CoA [cytosol]: level 1 if S_24 = 1 or S_17 = 1 or S_14 = 1 or S_19 = 1; otherwise 0
   inputs: acetyl-CoA [cytosol] (activates), hbd [cytosol] (activates), ctfB [cytosol] (activates), thlA [cytosol] (activates)
- butyryl-p [cytosol]: level 1 if S_30 = 1; otherwise 0
   inputs: butyryl-CoA [cytosol] (activates)
- buk1 [cytosol]: level 1 if not (S_9 = 1 or S_41 = 1); otherwise 0
   inputs: sporulation [cytosol] (inhibits), spo0A+p [cytosol] (inhibits)
- sigF [cytosol]: level 1 if S_42 = 1 and not (S_39 = 1 and not (S_42 = 1)) or S_59 = 1 and not (S_39 = 1 and not (S_42 = 1)); otherwise 0
   inputs: sigH [cytosol] (activates), spoIIE [extracellular] (dual effect), spoIIAB [cytosol] (inhibits)